Reaction: UDP + N-Acetyl-beta-D-glucosaminyl-(1->3)-N-acetyl-D-galactosaminyl-R = UDP-N-acetyl-alpha-D-glucosamine + N-Acetyl-D-galactosaminyl-R
Not balanced or not checked.

The same reaction in each source database:
- ModelSEED: UDP-N-acetylglucosamine + N-Acetyl-D-galactosaminyl-R = UDP + N-Acetyl-beta-D-glucosaminyl-1,3-N-acetyl-D-galactosaminyl-R

Names: UDP-N-acetyl-D-glucosamine:O-glycosyl-glycoprotein (N-acetyl-D-glucosamine to N-acetyl-D-galactosaminyl-R) beta-1,3-N-acetyl-D-glucosaminyltransferase; (N-acetyl-D-glucosamine to N-acetyl-D-galactosaminyl-R); R03513; beta-1,3-N-acetyl-D-glucosaminyltransferase; acetylgalactosaminyl-O-glycosyl-glycoprotein beta-1,3-N-acetylglucosaminyltransferase
EC numbers: 2.4.1.147 (acetylgalactosaminyl-O-glycosyl-glycoprotein beta-1,3-N-acetylglucosaminyltransferase)
Source identifiers: ModelSEED rxn06396
MetaNetX MNXR135234
